MNXR191097: 10-formyltetrahydrofolate:NADP+ oxidoreductase

Reaction: (6R)-10-formyltetrahydrofolate (MNXM1102376) + NADP(+) (MNXM5) + H2O (WATER) = (6S)-5,6,7,8-tetrahydrofolate (MNXM1103936) + CO2 (MNXM13) + H(+) (MNXM1) + NADPH (MNXM738702)
Mass and charge balanced.
Compounds:
- (6R)-10-formyltetrahydrofolate (MNXM1102376; chebi:195366), C20H21N7O7, charge -2, SMILES NC1=NC2=C(N[C@@H](CN(C=O)C3=CC=C(C(=O)N[C@@H](CCC(=O)[O-])C(=O)[O-])C=C3)CN2)C(=O)N1
- NADP(+) (MNXM5; chebi:58349), C21H25N7O17P3, charge -3, SMILES NC(=O)C1=CC=C[N+]([C@@H]2O[C@H](COP(=O)([O-])OP(=O)([O-])OC[C@H]3O[C@@H](N4C=NC5=C4N=CN=C5N)[C@H](OP(=O)([O-])[O-])[C@@H]3O)[C@@H](O)[C@H]2O)=C1
- H2O (WATER; mnx:WATER), H2O, charge 0, SMILES [H]O[H]
- (6S)-5,6,7,8-tetrahydrofolate (MNXM1103936; chebi:57453), C19H21N7O6, charge -2, SMILES NC1=NC2=C(N[C@@H](CNC3=CC=C(C(=O)N[C@@H](CCC(=O)[O-])C(=O)[O-])C=C3)CN2)C(=O)N1
- CO2 (MNXM13; chebi:16526), CO2, charge 0, SMILES O=C=O
- H(+) (MNXM1; mnx:PROTON), H, charge 1, SMILES [H+]
- NADPH (MNXM738702; chebi:57783), C21H26N7O17P3, charge -4, SMILES NC(=O)C1=CN([C@@H]2O[C@H](COP(=O)([O-])OP(=O)([O-])OC[C@H]3O[C@@H](N4C=NC5=C4N=CN=C5N)[C@H](OP(=O)([O-])[O-])[C@@H]3O)[C@@H](O)[C@H]2O)C=CC1
EC numbers: 1.5.1.6 (formyltetrahydrofolate dehydrogenase)

The same reaction in each source database:
- BiGG FTHFDH (10-formyltetrahydrofolate:NADP+ oxidoreductase): CO2 CO2 + H+ + Nicotinamide adenine dinucleotide phosphate - reduced + 5,6,7,8-Tetrahydrofolate = 10-Formyltetrahydrofolate + H2O H2O + Nicotinamide adenine dinucleotide phosphate
- KEGG R00941 (10-formyltetrahydrofolate:NADP+ oxidoreductase): 10-Formyltetrahydrofolate + NADP+ + H2O <=> Tetrahydrofolate + CO2 + NADPH + H+
- Rhea 10180: (6R)-10-formyltetrahydrofolate + NADP(+) + H2O = (6S)-5,6,7,8-tetrahydrofolate + CO2 + NADPH + H(+)
- SABIO-RK 1257: H2O + NADP+ + 10-Formyltetrahydrofolate = H+ + NADPH + CO2 + 5,6,7,8-Tetrahydrofolate
- ModelSEED rxn00688 (10-formyltetrahydrofolate:NADP+ oxidoreductase; 10-formyl tetrahydrofolate:NADP oxidoreductase; 10-formyl-H2PtGlu:NADP oxidoreductase; 10-formyl-H4folate dehydrogenase; 10-formyltetrahydrofolate dehydrogenase; N10-formyltetrahydrofolate dehydrogenase; R00941; formyltetrahydrofolate dehydrogenase): H2O + NADP + 10-Formyltetrahydrofolate = NADPH + CO2 + H+ + Tetrahydrofolate
- VMH FTHFDH: 10-Formyltetrahydrofolate + Water + Nicotinamide adenine dinucleotide phosphate => h + Nicotinamide adenine dinucleotide phosphate - reduced + Carbon dioxide + 5,6,7,8-Tetrahydrofolate
